SKP2
Organism: Homo sapiens
Identifier: Q13309
Protein name: S-phase kinase-associated protein 2

Regulation collected from pathway and interaction resources:
CDK2 (Cyclin-dependent kinase 2) activates SKP2 [HINT, HPRD, InnateDB, Lit-BM-17, PhosphoPoint, PhosphoSite, REACH, RLIMS-P, SIGNOR, SPIKE, Sparser, iPTMnet, phosphoELM; PMID 10559858, 16979657, 22770219, 25852190, 26496610, 33536622, 33961781, 35271311, 37339624, 37400515, 7553852, 10386600, 15355997, 18604603, 19270695, 19686743, 20160477, 23455922, 23602568, 26186194, 9636170, 9858587, 18239684, 19270694, 22311674, 23226679, 23807222, 25271736, 25788262, 28446188, 16189514]
CKS1B (Cyclin-dependent kinases regulatory subunit 1) activates SKP2 [BioGRID, HINT, HPRD, IntAct, KEGG, Lit-BM-17, SPIKE, Wang; PMID 11231585, 16338391, 11463388, 12140288, 12813041, 15772084, 15980415, 16209941, 16979657, 17409098, 18239684, 19786724, 23589337, 33536622, 33961781, 34702937, 37339624, 37400515, 12529174, 18519678, 16189514]
AKT1 (RAC-alpha serine/threonine-protein kinase) inhibits (majority of sources) or activates SKP2 [HINT, IntAct, PhosphoSite, REACH, RLIMS-P, SIGNOR, Sparser, Wang, iPTMnet; PMID 19270694, 19270695, 23911321, 35512704, 18239684, 20663873, 26636645, 19549334, 20160512, 21963805, 22655255, 22733130, 22770219, 23567263, 23807222, 28446188]
CCNA2 (Cyclin-A2) activates SKP2 [BioGRID, ELM, HINT, HPRD, InnateDB, Wang; PMID 33989513, 10559858, 16209941, 26496610, 33961781, 9858587, 15355997]
CAND1 (Cullin-associated NEDD8-dissociated protein 1) inhibits SKP2 [ACSN, HINT; PMID 12504025, 12504026, 15537541, 37339624]
PIM1 (Serine/threonine-protein kinase pim-1) activates SKP2 [HPRD, PhosphoSite, REACH, SIGNOR, Sparser, iPTMnet, phosphoELM; PMID 20663873, 23226679, 23807222, 28446188]
E2F1 (Transcription factor E2F1) activates SKP2 [ACSN, BioGRID, Cui2007, HPRD, Wang; PMID 16331253, 17471231, 10559858]
CDK9 (Cyclin-dependent kinase 9) acts on SKP2 [HPRD, PhosphoPoint; PMID 11689688, 12861003]
FOXM1 (Forkhead box protein M1) activates SKP2 [SPIKE, Wang; PMID 16314512, 16585184]
WEE1 (Wee1-like protein kinase) acts on SKP2 [HINT, HPRD, PhosphoPoint; PMID 15070733, 33574575]
CDC14B (Dual specificity protein phosphatase CDC14B) inhibits SKP2 [DEPOD, SIGNOR; PMID 18239684]
CUL1+RBX1+SKP1 complex inhibits SKP2 [SIGNOR; PMID 11032804]
WNT7A (Protein Wnt-7a) inhibits SKP2 [SIGNOR; PMID 31886205]
Signalling regulators without a cited paper, each activates SKP2: INPP5J [Cui2007, Wang]; NOTCH1, RBPJ [Wang]
Signalling regulators without a cited paper, each acts on SKP2: MAPK14, PRKAA1, PRKAB1, PRKAG2 [PhosphoSite]
E2F1 (Transcription factor E2F1) induces transcription of SKP2 [ENCODE-proximal, ExTRI, NTNU.Curated, PAZAR, Pavlidis2021, TFactS, TRRUST, DoRothEA confidence A; PMID 16331253, 17471231, 17483325, 20424123, 22372491, 23348237, 23352642, 24574749]
NFKB1 complex induces transcription of SKP2 [ExTRI, NTNU.Curated; PMID 16902410, 17513606, 20513428]
NFKB1+NFKB2 complex induces transcription of SKP2 [ExTRI, NTNU.Curated; PMID 16902410, 17513606, 20513428]
NFKB1+REL complex induces transcription of SKP2 [ExTRI, NTNU.Curated; PMID 16902410, 17513606, 20513428]
NFKB1+RELA complex induces transcription of SKP2 [ExTRI, NTNU.Curated; PMID 16902410, 17513606, 20513428]
NFKB1+RELB complex induces transcription of SKP2 [ExTRI, NTNU.Curated; PMID 16902410, 17513606, 20513428]
NFKB2 complex induces transcription of SKP2 [ExTRI, NTNU.Curated; PMID 16902410, 17513606, 20513428]
NFKB2+REL complex induces transcription of SKP2 [ExTRI, NTNU.Curated; PMID 16902410, 17513606, 20513428]
NFKB2+RELA complex induces transcription of SKP2 [ExTRI, NTNU.Curated; PMID 16902410, 17513606, 20513428]
NFKB2+RELB complex induces transcription of SKP2 [ExTRI, NTNU.Curated; PMID 16902410, 17513606, 20513428]
REL complex induces transcription of SKP2 [ExTRI, NTNU.Curated; PMID 16902410, 17513606, 20513428]
RELA complex induces transcription of SKP2 [ExTRI, NTNU.Curated; PMID 16902410, 17513606, 20513428]
RELA+RELB complex induces transcription of SKP2 [ExTRI, NTNU.Curated; PMID 16902410, 17513606, 20513428]
RELB complex induces transcription of SKP2 [ExTRI, NTNU.Curated; PMID 16902410, 17513606, 20513428]
REL+RELA complex induces transcription of SKP2 [ExTRI, NTNU.Curated; PMID 16902410, 17513606, 20513428]
REL+RELB complex induces transcription of SKP2 [ExTRI, NTNU.Curated; PMID 16902410, 17513606, 20513428]
SP1 (Transcription factor Sp1) induces transcription of SKP2 [DoRothEA-A, HTRI, HTRIdb, TRRUST, DoRothEA confidence A; PMID 16883603, 16969077, 19329185]
FOXP3 (Forkhead box protein P3) represses transcription of SKP2 [ExTRI, NTNU.Curated; PMID 18008005, 24155921]
MYCN (N-myc proto-oncogene protein) activates (majority of sources) or inhibits SKP2 [ExTRI, NTNU.Curated, TRRUST, DoRothEA confidence D; PMID 17495526, 20424123]
NFKB2 (Nuclear factor NF-kappa-B p100 subunit) induces transcription of SKP2 [ExTRI, NTNU.Curated; PMID 16902410, 20513428]
AR (Androgen receptor) regulates transcription of SKP2 [HTRIdb; PMID 20610535]
ELK1 (ETS domain-containing protein Elk-1) induces transcription of SKP2 [TRRUST, DoRothEA confidence D; PMID 16969077]
EP300 (Histone acetyltransferase p300) induces transcription of SKP2 [Pavlidis2021; PMID 22252296]
FOXO3 (Forkhead box protein O3) represses transcription of SKP2 [ExTRI, NTNU.Curated; PMID 22310285]
ING4 (Inhibitor of growth protein 4) represses transcription of SKP2 [TRRUST; PMID 18399550]
LEF1 (Lymphoid enhancer-binding factor 1) induces transcription of SKP2 [ExTRI, NTNU.Curated, TRRUST, DoRothEA confidence D; PMID 19174556]
NR4A3 (Nuclear receptor subfamily 4 group A member 3) induces transcription of SKP2 [ExTRI, NTNU.Curated; PMID 21868379]
RELA (Transcription factor p65) induces transcription of SKP2 [ExTRI, NTNU.Curated; PMID 17513606]
RELB (Transcription factor RelB) induces transcription of SKP2 [ExTRI, NTNU.Curated; PMID 16902410]
STAT1 (Signal transducer and activator of transcription 1-alpha/beta) represses transcription of SKP2 [ExTRI, NTNU.Curated, PAZAR, DoRothEA confidence D; PMID 20407011]
STAT3 (Signal transducer and activator of transcription 3) induces transcription of SKP2 [ExTRI, NTNU.Curated, Pavlidis2021; PMID 22252296]
TCF4 (Transcription factor 4) induces transcription of SKP2 [TRRUST, DoRothEA confidence D; PMID 19174556]
TCF7L2 (Transcription factor 7-like 2) induces transcription of SKP2 [NTNU.Curated; PMID 19174556]
VDR (Vitamin D3 receptor) represses transcription of SKP2 [TRRUST, DoRothEA confidence D; PMID 16883603]
YBX1 (Y-box-binding protein 1) represses transcription of SKP2 [TRRUST, DoRothEA confidence D; PMID 20596676]
Transcription factors without a cited paper, each regulates transcription of SKP2: FOXM1 [ARACNe-GTEx, TFe, DoRothEA confidence A]
hsa-miR-3163 targets the mRNA of SKP2 [miRTarBase; PMID 26482610]
hsa-miR-340-5p targets the mRNA of SKP2 [miRTarBase, ncRDeathDB; PMID 25151966]
hsa-miR-340;hsa-miR-340* targets the mRNA of SKP2 [ncRDeathDB; PMID 25151966]
Dephosphorylation at Ser64 by CDC14B [DEPOD, SIGNOR; PMID 18239684]
Phosphorylation at Ser64 by CDK2 [HPRD, PhosphoSite, REACH, RLIMS-P, SIGNOR, Sparser, phosphoELM; PMID 18239684, 19270694, 22311674, 23226679, 23807222, 25271736, 25788262, 28446188]; PIM1 [HPRD, PhosphoSite, REACH, SIGNOR, Sparser, phosphoELM; PMID 20663873, 23226679, 23807222]; CDC14B [SIGNOR; PMID 18239684]; MAPK14 [PhosphoSite]
Phosphorylation at Ser72 by AKT1 [PhosphoSite, REACH, RLIMS-P, SIGNOR, Sparser; PMID 19270695, 19549334, 20160512, 21963805, 22655255, 22733130, 22770219, 23567263, 23807222, 28446188]; PIM1 [PhosphoSite, SIGNOR, Sparser; PMID 20663873, 23807222, 28446188]
Phosphorylation at Ser256 by PRKAG2 [PhosphoSite]; PRKAA1 [PhosphoSite]; PRKAB1 [PhosphoSite]
Phosphorylation at Thr417 by PIM1 [PhosphoSite, SIGNOR; PMID 20663873]
Binding partners, no direction known: ATOH1 [SPIKE; PMID 17658230]; CDC34 [BioGRID, HINT, HPRD, SPIKE; PMID 17785450, 16774918, 20663873, 9430629, 16189514]; CDH1 [BioGRID, HINT, SPIKE; PMID 20717963, 15014502, 18239684, 19270695, 22770219, 26474281]; CUL1 [HINT, HPRD, InnateDB, IntAct, Lit-BM-17, SPIKE, Wang; PMID 10559858, 11961546, 12504026, 12609982, 18239684, 18667692, 21145461, 33536622, 37028429, 37339624, 9430629, 9636170, 9663463, 9736735, 12417738, 10559916, 12840033, 15456869, 16880511, 17438373, 17439941, 17704768, 18173839, 19270694, 19398581, 20160477, 21119685, 21249194, 22013077, 22310285, 22464731, 22524983, 23770852, 23868976, 23951410, 24085301, 25143387, 27542266, 16189514]; FBXO6 [Cui2007, Wang]; FZR1 [BioGRID, HINT, HPRD, IntAct, LMPID, SPIKE; PMID 21212736, 15014502, 15014503, 19270695, 22770219, 33839758, 33961781, 16189514]; ORC1 [HPRD, SPIKE; PMID 11931757, 16189514]; PSMD9 [Cui2007, Wang]; RBX1 [HINT, IntAct, SPIKE, Wang; PMID 11245432, 18239684, 18667692, 29499133, 33961781]; SKP1 [BioGRID, Cui2007, DIP, DOMINO, HINT, HPRD, InnateDB, IntAct, Lit-BM-17, SPIKE, Wang; PMID 11099048, 20041211, 27220724, 37400515, 18667692, 10531035, 10559858, 10918611, 11961546, 12609982, 12813041, 15070733, 15342634, 15452136, 15469821, 16209941, 16376880, 18239684, 18818696, 19270694, 22632967, 23911321, 29997244, 33536622, 33961781, 37028429, 37339624, 37398436, 9827542, 9430629, 9663463, 10559916, 15456869, 16275325, 16880511, 19398581, 20160477, 22310285, 22464731, 22524983, 23261596, 23770852, 23868976, 24085301, 26087183, 26474281, 27705803, 16189514]; SKP2 [HINT, Lit-BM-17, NetPath; PMID 11099048, 22770219, 17254749, 14592976]; TCF3 [BioGRID, CancerCellMap, Cui2007, HPRD, NetPath, SPIKE, Wang; PMID 14592976]; UBB [Cui2007, HPRD, Wang; PMID 15070733]

Intercellular roles and location: intracellular
NetPath pathways: Notch